Organism: Bifidobacterium longum (strain DJO10A)

Sub-pathway: D-ribose 5-phosphate from D-ribulose 5-phosphate (non-oxidative stage)
Step 1 of 1: Ribose-5-phosphate isomerase A, gene rpiA (BLD_1750), UniProt B3DQF7, EC 5.3.1.6
  aldehydo-D-ribose 5-phosphate = D-ribulose 5-phosphate [RHEA:14657]
  Evidence for the pathway: by sequence model

Pathway: pentose phosphate pathway (carbohydrate degradation) in Bifidobacterium longum (strain DJO10A).
